3-isopropylmalate dehydrogenase 1, chloroplastic (IMDH1, UniProt Q9FMT1)

Organism: Arabidopsis thaliana
Cofactors: Magnesium, Manganese
EC: 1.1.1.85
Copies in the complex: 2

Function:
Involved in both glucosinolate and leucine biosynthesis; catalyzes the oxidative decarboxylation step in both leucine biosynthesis (primary metabolism) and methionine chain elongation of glucosinolates (specialized metabolism) (PubMed:19674406, PubMed:19493961, PubMed:21697089). Catalyzes the oxidation of 3-carboxy-2-hydroxy-4-methylpentanoate (3-isopropylmalate, 3-IPM) to 3-carboxy-4-methyl-2-oxopentanoate. The product decarboxylates to 4-methyl-2 oxopentanoate (PubMed:15849421, PubMed:20840499). Required during pollen development and involved in embryo sac development (PubMed:20840499). More active on 3-isopropylmalate and NAD(+) than towards D-malate (PubMed:19674406).

Reactions catalysed:
NAD + 3-[(2'-methylsulfanyl)ethyl]malate => NADH + Hydrogen Ion + 2-[2-(methylsulfanyl)ethyl]-3-oxobutanedioate